Pathway figure: Upstream and downstream mTORC1 signaling
Paper: Modulation of mTORC1 Signaling Pathway by HIV-1. Burkitkan Akbay, et al. Cells. 2020 May;9(5):1090. PMC7291251, F1
Candidate Homo sapiens genes, from OCR of the figure and alias matching: TSC2, TSC1, TBC1D7, RHEB, DEPTOR, MTOR, MLST8, ULK1

Caption: Upstream and downstream mTORC1 signaling. mTORC1 can be stimulated by various cues. Amino acids activate mTORC1 through GATOR1/GATOR2 complexes and RAGs. Growth factors recruits PI3K to the plasma membrane, which results in subsequent AKT activation. AKT can stimulate mTORC1 either directly through the phosphorylation of its component PRAS40, or via phosphorylation and inhibition of TSC1 from the TSC complex, which leads to RHEB and mTORC1 activations. Under hypoxic condition, mTORC1 is repressed due to TSC activation via AMPK. TSC can also be stimulated (i.e., mTORC1 repressed) via p53 pathway during DNA damage. Viruses can activate mTORC1, especially at the late stage of infection, both upstream, via PI3K/AKT, or acting on downstream mTORC1 target 4E-BP1.
